MNXR197621: reaction in the MetaNetX namespace

Reaction: UDP (MNXM1102128) + curcumin 4'-O-beta-D-gentiotrioside (MNXM1364800) + H(+) (MNXM1) = curcumin 4'-O-beta-D-gentiobioside (MNXM11211) + UDP-alpha-D-glucose (MNXM1364019)
Mass and charge balanced.
EC numbers: 2.4.1

The same reaction in each source database:
- MetaCyc RXN-13813: UDP-alpha-D-glucose + curcumin 4'-O-beta-D-gentiobioside => curcumin 4'-O-beta-D-gentiotrioside + UDP + H+
